A logical model


Species
- Succinyl-CoA_space_ligase_complex_mitochondrial_space_matrix: symbol csa1916; levels 0-1; fixed; Reactome REACT_5440.1; Reactome REACT_5345.1; hgnc SUCLG2; UniProt Q96I99 SUCLG2; refseq NM_003848; hgnc 11450; Ensembl ENSG00000172340; GeneID 8801
- malate_space_dehydrogenase_space_2_complex: symbol csa1897; levels 0-1; fixed; Reactome REACT_11471.1; Ensembl ENSG00000146701; hgnc 6971; GeneID 4191; hgnc MDH2; refseq NM_005918; UniProt P40926 MDH2
- fumarate_space_hydratase_complex: symbol csa1919; levels 0-1; fixed; Reactome REACT_21885.1; refseq NM_000143; Ensembl ENSG00000091483; hgnc FH; GeneID 2271; hgnc 3700; UniProt P07954 FH
- PDP2:PDPR_complex: symbol csa1898; levels 0-1; fixed; UniProt Q9P2J9 PDP2; Ensembl ENSG00000172840; GeneID 57546; refseq NM_020786; hgnc 30263; hgnc PDP2
- isocitrate_space_dehydrogenase_complex: symbol csa1902; levels 0-1; Reactome REACT_21933.1; refseq NM_001289910; GeneID 3418; UniProt P48735 IDH2; hgnc IDH2; Ensembl ENSG00000182054; hgnc 5383; CHEBI:29035
- Succinyl-CoA_space_ligase_complex_mitochondrial_space_matrix: symbol csa1899; levels 0-1; fixed; Reactome REACT_5440.1; Reactome REACT_5345.1; hgnc 11448; hgnc SUCLA2; refseq NM_003850; Ensembl ENSG00000136143; UniProt Q9P2R7 SUCLA2; GeneID 8803
- mitochondrial_space_pyruvate_space_carrier_complex: symbol csa1914; levels 0-1; fixed; Ensembl ENSG00000060762; GeneID 51660; hgnc MPC1; UniProt Q9Y5U8 MPC1; refseq NM_016098; hgnc 21606; GeneID 25874; UniProt O95563 MPC2
- pyruvate_space_dehydrogenase_space_complex_complex_mitochondrial_space_matrix: symbol csa1949; levels 0-1; Reactome REACT_5500.1; GO:0005967; UniProt O00330 PDHX; hgnc PDHX; refseq NM_003477; GeneID 8050; Ensembl ENSG00000110435; hgnc 21350
- PDP1:PDPR_complex: symbol csa1901; levels 0-1; fixed; UniProt Q9P0J1 PDP1; refseq NM_018444; Ensembl ENSG00000164951; hgnc 9279; hgnc PDP1; GeneID 54704
- PDK_space_isoforms_complex: symbol csa1921; levels 0-1; fixed; UniProt Q16654 PDK4; hgnc PDK4; hgnc 8812; GeneID 5166; Ensembl ENSG00000004799; refseq NM_002612; hgnc 8810; GeneID 5164
- alpha-ketoglutarate_space_dehydrogenase_complex: symbol csa1910; levels 0-1; fixed; Reactome REACT_5646.1; GO:0045252; CHEBI:29108
- pyruvate_space_dehydrogenase_space_complex_complex_mitochondrial_space_matrix: symbol csa1895; levels 0-1; Reactome REACT_5500.1; GO:0005967; hgnc DLAT; GeneID 1737; hgnc 2896; UniProt P10515 DLAT; Ensembl ENSG00000150768; refseq NM_001931
- isocitrate_space_dehydrogenase_space_3_complex: symbol csa1896; levels 0-1; fixed; GO:0005962; CHEBI:29035; refseq NM_001258384; Ensembl ENSG00000101365; hgnc IDH3B; UniProt O43837 IDH3B; GeneID 3420; hgnc 5385
- Ca2+_ion: symbol sa11864; levels 0-1; fixed; CHEBI:29108
- GP4G_simple_molecule: symbol sa12297; levels 0-1; fixed; CHEBI:15883
- fumaric_space_acid_simple_molecule: symbol sa11889; levels 0-1; Reactome REACT_5289.1; CHEBI:29806
- phosphate(3-)_simple_molecule: symbol sa11857; levels 0-1; PubChem 1061; cas 14265-44-2; KEGG C00009; CHEBI:18367; Reactome REACT_5781.1; HMDB HMDB0001429
- NAD(+)_simple_molecule: symbol sa11975; levels 0-1; KEGG C00003; cas 53-84-9; PubChem 5893; Reactome REACT_4970.1; CHEBI:15846; HMDB HMDB0000902
- ATP_simple_molecule: symbol sa11930; levels 0-1; CHEBI:15422; PubChem 5957; cas 56-65-5; HMDB HMDB0000538; KEGG C00002
- NADH_simple_molecule: symbol sa11896; levels 0-1; Reactome REACT_2390.1; KEGG C00004; HMDB HMDB0001487; cas 58-68-4; CHEBI:16908; PubChem 928
- GLUD1: symbol sa11962; levels 0-1; GeneID 2746; hgnc 4335; UniProt P00367 GLUD1; Ensembl ENSG00000148672; refseq NM_005271; hgnc GLUD1
- H+_ion_mitochondrial_space_matrix: symbol sa11966; levels 0-1; CHEBI:15378
- GDP_simple_molecule: symbol sa11863; levels 0-1; fixed; HMDB HMDB0001201; CHEBI:17552; cas 146-91-8; Reactome REACT_3998.1; KEGG C00035; PubChem 8977
- L2HGDH: symbol sa12216; levels 0-1; fixed; refseq NM_024884; UniProt Q9H9P8 L2HGDH; hgnc 20499; GeneID 79944; Ensembl ENSG00000087299; hgnc L2HGDH
- ADP_simple_molecule: symbol sa11967; levels 0-1; HMDB HMDB0001341; cas 58-64-0; KEGG C00008; PubChem 6022; CHEBI:16761
- FADH2_simple_molecule: symbol sa11923; levels 0-1; CHEBI:17877; HMDB HMDB0001197; PubChem 446013; KEGG C01352; cas 146-14-5
- coenzyme_space_A_simple_molecule: symbol sa11907; levels 0-1; CHEBI:15346; Reactome REACT_3654.2
- PC: symbol sa11979; levels 0-1; fixed; hgnc PC; hgnc 8636; refseq NM_001040716; UniProt P11498 PC; Ensembl ENSG00000173599; GeneID 5091
- H2O_simple_molecule: symbol sa11856; levels 0-1; HMDB HMDB0002111; CHEBI:15377; PubChem 962; cas 7732-18-5; KEGG C00001
- succinic_space_semialdehyde_simple_molecule: symbol sa11976; levels 0-1; CHEBI:16265; cas 692-29-5; HMDB HMDB0001259; PubChem 1112; Reactome REACT_24442.1; KEGG C00232
- ACO2: symbol sa11955; levels 0-1; fixed; hgnc ACO2; GeneID 50; hgnc 118; refseq NM_001098; Ensembl ENSG00000100412; UniProt Q99798 ACO2
- (5-hydroxyindol-3-yl)acetaldehyde_simple_molecule: symbol sa11883; levels 0-1; fixed; Reactome REACT_17970.1; CHEBI:50157; HMDB HMDB0004073; KEGG C05634; cas 1892-21-3; PubChem 74688
- (S)-2-hydroxyglutaric_space_acid_simple_molecule: symbol sa11973; levels 0-1; Reactome REACT_25542.1; CHEBI:32797
- Mg2+_ion: symbol sa11932; levels 0-1; fixed; Reactome REACT_5401.1; CHEBI:18420
- L-glutamate(2-)_simple_molecule: symbol sa11855; levels 0-1; fixed; CHEBI:29988
- CO2_simple_molecule: symbol sa11946; levels 0-1; CHEBI:16526; PubChem 280; HMDB HMDB0001967; KEGG C00011; cas 124-38-9
- Zn2+_ion: symbol sa11940; levels 0-1; fixed; CHEBI:29105
- succinyl-CoA_simple_molecule: symbol sa11935; levels 0-1; HMDB HMDB0001022; KEGG C00091; Reactome REACT_2852.1; cas 604-98-8; CHEBI:15380; PubChem 439161
- NADPH_simple_molecule: symbol sa11914; levels 0-1; KEGG C00005; HMDB HMDB0000221; CHEBI:16474; cas 53-57-6; PubChem 22833512
- Mn2+_ion: symbol sa12001; levels 0-1; fixed; CHEBI:29035
- D2HGDH: symbol sa11881; levels 0-1; fixed; UniProt Q8N465 D2HGDH; hgnc 28358; GeneID 728294; refseq NM_152783; hgnc D2HGDH; Ensembl ENSG00000180902
- GTP_simple_molecule: symbol sa12294; levels 0-1; Reactome REACT_4430.1; cas 86-01-1; PubChem 6830; KEGG C00044; HMDB HMDB0001273; CHEBI:15996
- FAD_simple_molecule: symbol sa11887; levels 0-1; fixed; KEGG C00016; HMDB HMDB0001248; PubChem 643975; CHEBI:16238; cas 146-14-5
- pyruvate_simple_molecule_mitochondrial_space_matrix: symbol sa11945; levels 0-1; Reactome REACT_3219.1; CHEBI:15361
- ACSS1: symbol sa11901; levels 0-1; fixed; hgnc ACSS1; Ensembl ENSG00000154930; refseq NM_032501; GeneID 84532; UniProt Q9NUB1 ACSS1; hgnc 16091
- CS: symbol sa11950; levels 0-1; fixed; hgnc CS; hgnc 2422; refseq NM_004077; Ensembl ENSG00000062485; UniProt O75390 CS; GeneID 1431
- citrate(3-)_simple_molecule: symbol sa11922; levels 0-1; KEGG C00158; PubChem 311; CHEBI:30769; CHEBI:16947; Reactome REACT_2769.1; HMDB HMDB0000094; cas 77-92-9
- acetate_simple_molecule: symbol sa11980; levels 0-1; CHEBI:30089; KEGG C00033
- ADHFE1: symbol sa11987; levels 0-1; fixed; hgnc 16354; UniProt Q8IWW8 ADHFE1; GeneID 137872; refseq NM_144650; hgnc ADHFE1; Ensembl ENSG00000147576
- 4-hydroxybutyrate_simple_molecule: symbol sa11852; levels 0-1; cas 591-81-1; CHEBI:16724; KEGG C00989; Reactome REACT_26786.1; HMDB HMDB0015507; PubChem 3037032
- H+_ion_mitochondrial_space_matrix: symbol sa11902; levels 0-1; CHEBI:15378
- pyruvate_simple_molecule_neuron: symbol sa12024; levels 0-1; fixed; Reactome REACT_3219.1; CHEBI:15361
- H+_ion_neuron: symbol sa11871; levels 0-1; fixed; CHEBI:15378
- ALDH2: symbol sa11944; levels 0-1; fixed; hgnc ALDH2; GeneID 217; Ensembl ENSG00000111275; refseq NM_000690; hgnc 404; UniProt P05091 ALDH2
- succinic_space_acid_simple_molecule: symbol sa11865; levels 0-1; KEGG C19806; CHEBI:45969; CHEBI:15741; PubChem 14925; HMDB HMDB0031193; Reactome REACT_2775.1; cas 99-14-9
- SIRT3: symbol sa11867; levels 0-1; fixed; GeneID 23410; hgnc SIRT3; UniProt Q9NTG7 SIRT3; hgnc 14931; refseq NM_001017524; Ensembl ENSG00000142082
- 2-oxoglutaric_space_acid_simple_molecule: symbol sa12015; levels 0-1; KEGG C00026; Reactome REACT_3871.1; CHEBI:30915; cas 328-50-7; PubChem 51; HMDB HMDB0000208
- (5-hydroxyindol-3-yl)acetic_space_acid_simple_molecule: symbol sa11908; levels 0-1; Reactome REACT_17511.1; cas 54-16-0; KEGG C05635; PubChem 1826; HMDB HMDB0000763; CHEBI:27823
- (S)-malate(2-)_simple_molecule: symbol sa11854; levels 0-1; KEGG C00149; HMDB HMDB0000156; PubChem 222656; Reactome REACT_4778.1; CHEBI:30797; CHEBI:15589; cas 97-67-6
- acetyl-CoA_simple_molecule: symbol sa11964; levels 0-1; CHEBI:15351; HMDB HMDB0001206; PubChem 444493; Reactome REACT_3839.1; cas 72-89-9; KEGG C00024
- oxaloacetate(2-)_simple_molecule: symbol sa11939; levels 0-1; PubChem 970; CHEBI:30744; KEGG C00036; cas 328-42-7; HMDB HMDB0000223; Reactome REACT_5376.1; CHEBI:16452
- ammonium_simple_molecule: symbol sa11938; levels 0-1; CHEBI:28938
- NUDT2: symbol sa12293; levels 0-1; fixed; hgnc 8049; GeneID 318; hgnc NUDT2; Ensembl ENSG00000164978; UniProt P50583 NUDT2; refseq NM_001161
- acetaldehyde_simple_molecule: symbol sa11929; levels 0-1; fixed; CHEBI:15343; HMDB HMDB0000990; cas 75-07-0; KEGG C00084; PubChem 177
- GMP_simple_molecule: symbol sa12295; levels 0-1; PubChem 6804; HMDB HMDB0001397; cas 85-32-5; CHEBI:17345; KEGG C00144
- isocitric_space_acid_simple_molecule: symbol sa11972; levels 0-1; CHEBI:30887; KEGG C00311; cas 320-77-4; PubChem 1198; HMDB HMDB0000193
- NADP(+)_simple_molecule: symbol sa11948; levels 0-1; fixed; CHEBI:18009; KEGG C00006; cas 53-59-8; PubChem 5886; HMDB HMDB0000217
- Co2+_ion: symbol sa11927; levels 0-1; fixed; CHEBI:48828; Reactome REACT_26586.1
- TXN: symbol sa11995; levels 0-1; fixed; GeneID 7295; UniProt P10599 TXN; hgnc 12435; Ensembl ENSG00000136810; refseq NM_001244938; hgnc TXN

Logical rules
- isocitrate_space_dehydrogenase_complex: level 1 if sa11867 = 1; otherwise 0
   inputs: SIRT3 (activates)
   PMID 21094524, PMID 21658599
- pyruvate_space_dehydrogenase_space_complex_complex_mitochondrial_space_matrix (csa1949): level 1 if (sa11964 = 1 or csa1921 = 1 or sa11896 = 1) and csa1895 = 1 and sa11930 = 1 and sa11945 = 0; otherwise 0
   inputs: pyruvate_space_dehydrogenase_space_complex_complex_mitochondrial_space_matrix (csa1895) (activates), ATP_simple_molecule (activates), acetyl-CoA_simple_molecule (activates), PDK_space_isoforms_complex (activates), pyruvate_simple_molecule_mitochondrial_space_matrix (inhibits), NADH_simple_molecule (activates)
   PMID 12676647, PMID 9405293, PMID 11485553, PMID 8798399, PMID 11486000, PMID 15491150
- pyruvate_space_dehydrogenase_space_complex_complex_mitochondrial_space_matrix (csa1895): level 1 if (csa1901 = 1 or sa11864 = 1 or sa11932 = 1) and csa1949 = 1 and sa11856 = 1 or (csa1898 = 1 or sa11932 = 1) and csa1949 = 1 and sa11856 = 1; otherwise 0
   inputs: pyruvate_space_dehydrogenase_space_complex_complex_mitochondrial_space_matrix (csa1949) (activates), H2O_simple_molecule (activates), PDP1:PDPR_complex (activates), Ca2+_ion (activates), Mg2+_ion (activates), PDP2:PDPR_complex (activates)
   PMID 9395502, PMID 15855260, PMID 12676647, PMID 20144582, PMID 17532339, PMID 9651365
- fumaric_space_acid_simple_molecule: level 1 if sa11854 = 1 and csa1919 = 1; otherwise 0
   inputs: (S)-malate(2-)_simple_molecule (activates), fumarate_space_hydratase_complex (activates)
   PMID 8200987
- phosphate(3-)_simple_molecule: level 1 if sa11945 = 1 and sa11930 = 1 and sa11946 = 1 and sa11979 = 1 or (csa1901 = 1 or sa11864 = 1 or sa11932 = 1) and csa1949 = 1 and sa11856 = 1 or (csa1898 = 1 or sa11932 = 1) and csa1949 = 1 and sa11856 = 1; otherwise 0
   inputs: pyruvate_simple_molecule_mitochondrial_space_matrix (activates), ATP_simple_molecule (activates), CO2_simple_molecule (activates), PC (activates), pyruvate_space_dehydrogenase_space_complex_complex_mitochondrial_space_matrix (csa1949) (activates), H2O_simple_molecule (activates), PDP1:PDPR_complex (activates), Ca2+_ion (activates), Mg2+_ion (activates), PDP2:PDPR_complex (activates)
   PMID 9395502, PMID 15855260, PMID 12676647, PMID 20144582, PMID 17532339, PMID 9651365
- NAD(+)_simple_molecule: level 1 if sa11939 = 1 and sa11966 = 1 and sa11896 = 1 and csa1897 = 1; otherwise 0
   inputs: oxaloacetate(2-)_simple_molecule (activates), H+_ion_mitochondrial_space_matrix (sa11966) (activates), NADH_simple_molecule (activates), malate_space_dehydrogenase_space_2_complex (activates)
   PMID 16740313
- ATP_simple_molecule: level 1 if sa11935 = 1 and sa11857 = 1 and sa11967 = 1 and csa1899 = 1; otherwise 0
   inputs: succinyl-CoA_simple_molecule (activates), phosphate(3-)_simple_molecule (activates), ADP_simple_molecule (activates), Succinyl-CoA_space_ligase_complex_mitochondrial_space_matrix (csa1899) (activates)
   PMID 9765290, PMID 9765291, PMID 13181903, PMID 15877282, PMID 15234968, PMID 10727444
- NADH_simple_molecule: level 1 if (csa1896 = 1 or sa11967 = 1 or sa11864 = 1) and sa11972 = 1 and sa11975 = 1 or sa11945 = 1 and sa11907 = 1 and sa11975 = 1 and csa1895 = 1 or (csa1910 = 1 or sa11864 = 1) and sa12015 = 1 and sa11907 = 1 and sa11975 = 1 or sa11854 = 1 and sa11975 = 1 and csa1897 = 1 or sa11855 = 1 and sa11856 = 1 and sa11975 = 1 and sa11962 = 1; otherwise 0
   inputs: isocitric_space_acid_simple_molecule (activates), NAD(+)_simple_molecule (activates), isocitrate_space_dehydrogenase_space_3_complex (activates), ADP_simple_molecule (activates), Ca2+_ion (activates), pyruvate_simple_molecule_mitochondrial_space_matrix (activates), coenzyme_space_A_simple_molecule (activates), pyruvate_space_dehydrogenase_space_complex_complex_mitochondrial_space_matrix (csa1895) (activates), 2-oxoglutaric_space_acid_simple_molecule (activates), alpha-ketoglutarate_space_dehydrogenase_complex (activates), (S)-malate(2-)_simple_molecule (activates), malate_space_dehydrogenase_space_2_complex (activates), L-glutamate(2-)_simple_molecule (activates), H2O_simple_molecule (activates), GLUD1 (activates)
   PMID 20144582, PMID 20435888, PMID 14555658, PMID 19413950, PMID 17432878, PMID 16737955
- GLUD1: level 1 if sa11867 = 1; otherwise 0
   inputs: SIRT3 (activates)
   PMID 18680753
- H+_ion_mitochondrial_space_matrix (sa11966): level 1 if (csa1910 = 1 or sa11864 = 1) and sa12015 = 1 and sa11907 = 1 and sa11975 = 1 or (csa1896 = 1 or sa11967 = 1 or sa11864 = 1) and sa11972 = 1 and sa11975 = 1 or sa11854 = 1 and sa11975 = 1 and csa1897 = 1 or sa11855 = 1 and sa11856 = 1 and sa11975 = 1 and sa11962 = 1 or sa11972 = 1 and sa11948 = 1 and csa1902 = 1 or sa11945 = 1 and sa11907 = 1 and sa11975 = 1 and csa1895 = 1; otherwise 0
   inputs: 2-oxoglutaric_space_acid_simple_molecule (activates), coenzyme_space_A_simple_molecule (activates), NAD(+)_simple_molecule (activates), alpha-ketoglutarate_space_dehydrogenase_complex (activates), Ca2+_ion (activates), isocitric_space_acid_simple_molecule (activates), isocitrate_space_dehydrogenase_space_3_complex (activates), ADP_simple_molecule (activates), (S)-malate(2-)_simple_molecule (activates), malate_space_dehydrogenase_space_2_complex (activates), L-glutamate(2-)_simple_molecule (activates), H2O_simple_molecule (activates), GLUD1 (activates), NADP(+)_simple_molecule (activates), isocitrate_space_dehydrogenase_complex (activates), pyruvate_simple_molecule_mitochondrial_space_matrix (activates), pyruvate_space_dehydrogenase_space_complex_complex_mitochondrial_space_matrix (csa1895) (activates)
   PMID 11752427, PMID 20144582, PMID 15946682, PMID 9727038, PMID 19413950, PMID 2188967
- ADP_simple_molecule: level 1 if sa11945 = 1 and sa11930 = 1 and sa11946 = 1 and sa11979 = 1 or (sa11964 = 1 or csa1921 = 1 or sa11896 = 1) and csa1895 = 1 and sa11930 = 1 and sa11945 = 0; otherwise 0
   inputs: pyruvate_simple_molecule_mitochondrial_space_matrix (activates), ATP_simple_molecule (activates), CO2_simple_molecule (activates), PC (activates), pyruvate_space_dehydrogenase_space_complex_complex_mitochondrial_space_matrix (csa1895) (activates), acetyl-CoA_simple_molecule (activates), PDK_space_isoforms_complex (activates), pyruvate_simple_molecule_mitochondrial_space_matrix (inhibits), NADH_simple_molecule (activates)
   PMID 12676647, PMID 9405293, PMID 11485553, PMID 8798399, PMID 11486000, PMID 15491150
- FADH2_simple_molecule: level 1 if (sa11881 = 1 or sa11940 = 1 or sa11927 = 1 or sa12001 = 1) and sa11973 = 1 and sa11887 = 1 or sa11973 = 1 and sa11887 = 1 and sa12216 = 1; otherwise 0
   inputs: (S)-2-hydroxyglutaric_space_acid_simple_molecule (activates), FAD_simple_molecule (activates), D2HGDH (activates), Zn2+_ion (activates), Co2+_ion (activates), Mn2+_ion (activates), L2HGDH (activates)
   PMID 7564244, PMID 15070399, PMID 16435184, PMID 16005139, PMID 15385440, PMID 15548604
- coenzyme_space_A_simple_molecule: level 1 if sa11939 = 1 and sa11964 = 1 and sa11856 = 1 and sa11950 = 1 or sa11935 = 1 and sa11857 = 1 and sa11863 = 1 and csa1916 = 1 or sa11935 = 1 and sa11857 = 1 and sa11967 = 1 and csa1899 = 1; otherwise 0
   inputs: oxaloacetate(2-)_simple_molecule (activates), acetyl-CoA_simple_molecule (activates), H2O_simple_molecule (activates), CS (activates), succinyl-CoA_simple_molecule (activates), phosphate(3-)_simple_molecule (activates), GDP_simple_molecule (activates), Succinyl-CoA_space_ligase_complex_mitochondrial_space_matrix (csa1916) (activates), ADP_simple_molecule (activates), Succinyl-CoA_space_ligase_complex_mitochondrial_space_matrix (csa1899) (activates)
   PMID 9809442, PMID 9792662, PMID 9765290, PMID 9765291, PMID 13181903, PMID 17668387
- H2O_simple_molecule: level 1 if sa11854 = 1 and csa1919 = 1; otherwise 0
   inputs: (S)-malate(2-)_simple_molecule (activates), fumarate_space_hydratase_complex (activates)
   PMID 8200987
- succinic_space_semialdehyde_simple_molecule: level 1 if sa12015 = 1 and sa11852 = 1 and sa11987 = 1; otherwise 0
   inputs: 2-oxoglutaric_space_acid_simple_molecule (activates), 4-hydroxybutyrate_simple_molecule (activates), ADHFE1 (activates)
   PMID 16435184, PMID 3182820
- (S)-2-hydroxyglutaric_space_acid_simple_molecule: level 1 if sa12015 = 1 and sa11852 = 1 and sa11987 = 1; otherwise 0
   inputs: 2-oxoglutaric_space_acid_simple_molecule (activates), 4-hydroxybutyrate_simple_molecule (activates), ADHFE1 (activates)
   PMID 16435184, PMID 3182820
- CO2_simple_molecule: level 1 if (csa1896 = 1 or sa11967 = 1 or sa11864 = 1) and sa11972 = 1 and sa11975 = 1 or sa11945 = 1 and sa11907 = 1 and sa11975 = 1 and csa1895 = 1 or sa11972 = 1 and sa11948 = 1 and csa1902 = 1 or (csa1910 = 1 or sa11864 = 1) and sa12015 = 1 and sa11907 = 1 and sa11975 = 1; otherwise 0
   inputs: isocitric_space_acid_simple_molecule (activates), NAD(+)_simple_molecule (activates), isocitrate_space_dehydrogenase_space_3_complex (activates), ADP_simple_molecule (activates), Ca2+_ion (activates), pyruvate_simple_molecule_mitochondrial_space_matrix (activates), coenzyme_space_A_simple_molecule (activates), pyruvate_space_dehydrogenase_space_complex_complex_mitochondrial_space_matrix (csa1895) (activates), NADP(+)_simple_molecule (activates), isocitrate_space_dehydrogenase_complex (activates), 2-oxoglutaric_space_acid_simple_molecule (activates), alpha-ketoglutarate_space_dehydrogenase_complex (activates)
   PMID 20144582, PMID 20435888, PMID 14555658, PMID 19413950, PMID 17432878, PMID 16737955
- succinyl-CoA_simple_molecule: level 1 if (csa1910 = 1 or sa11864 = 1) and sa12015 = 1 and sa11907 = 1 and sa11975 = 1; otherwise 0
   inputs: 2-oxoglutaric_space_acid_simple_molecule (activates), coenzyme_space_A_simple_molecule (activates), NAD(+)_simple_molecule (activates), alpha-ketoglutarate_space_dehydrogenase_complex (activates), Ca2+_ion (activates)
   PMID 11752427, PMID 20144582, PMID 15946682, PMID 9727038, PMID 19413950, PMID 2188967
- NADPH_simple_molecule: level 1 if sa11972 = 1 and sa11948 = 1 and csa1902 = 1; otherwise 0
   inputs: isocitric_space_acid_simple_molecule (activates), NADP(+)_simple_molecule (activates), isocitrate_space_dehydrogenase_complex (activates)
   PMID 12207025
- GTP_simple_molecule: level 1 if sa12297 = 1 and sa11856 = 1 and sa12293 = 1 or sa11935 = 1 and sa11857 = 1 and sa11863 = 1 and csa1916 = 1; otherwise 0
   inputs: GP4G_simple_molecule (activates), H2O_simple_molecule (activates), NUDT2 (activates), succinyl-CoA_simple_molecule (activates), phosphate(3-)_simple_molecule (activates), GDP_simple_molecule (activates), Succinyl-CoA_space_ligase_complex_mitochondrial_space_matrix (csa1916) (activates)
   PMID 9765290, PMID 9765291, PMID 13181903, PMID 17668387, PMID 15234968, PMID 10727444
- pyruvate_simple_molecule_mitochondrial_space_matrix: level 1 if sa12024 = 1 and sa11871 = 1 and csa1914 = 1; otherwise 0
   inputs: pyruvate_simple_molecule_neuron (activates), H+_ion_neuron (activates), mitochondrial_space_pyruvate_space_carrier_complex (activates)
   PMID 11945601, PMID 27928028
- citrate(3-)_simple_molecule: level 1 if sa11939 = 1 and sa11964 = 1 and sa11856 = 1 and sa11950 = 1; otherwise 0
   inputs: oxaloacetate(2-)_simple_molecule (activates), acetyl-CoA_simple_molecule (activates), H2O_simple_molecule (activates), CS (activates)
   PMID 9809442, PMID 9792662
- acetate_simple_molecule: level 1 if sa11929 = 1 and sa11944 = 1; otherwise 0
   inputs: acetaldehyde_simple_molecule (activates), ALDH2 (activates)
- 4-hydroxybutyrate_simple_molecule: level 1 if sa11973 = 1 and sa11976 = 1 and sa11987 = 1; otherwise 0
   inputs: (S)-2-hydroxyglutaric_space_acid_simple_molecule (activates), succinic_space_semialdehyde_simple_molecule (activates), ADHFE1 (activates)
   PMID 16435184, PMID 3182820
- H+_ion_mitochondrial_space_matrix (sa11902): level 1 if sa12024 = 1 and sa11871 = 1 and csa1914 = 1; otherwise 0
   inputs: pyruvate_simple_molecule_neuron (activates), H+_ion_neuron (activates), mitochondrial_space_pyruvate_space_carrier_complex (activates)
   PMID 11945601, PMID 27928028
- succinic_space_acid_simple_molecule: level 1 if sa11935 = 1 and sa11857 = 1 and sa11863 = 1 and csa1916 = 1 or sa11935 = 1 and sa11857 = 1 and sa11967 = 1 and csa1899 = 1; otherwise 0
   inputs: succinyl-CoA_simple_molecule (activates), phosphate(3-)_simple_molecule (activates), GDP_simple_molecule (activates), Succinyl-CoA_space_ligase_complex_mitochondrial_space_matrix (csa1916) (activates), ADP_simple_molecule (activates), Succinyl-CoA_space_ligase_complex_mitochondrial_space_matrix (csa1899) (activates)
   PMID 9765290, PMID 9765291, PMID 13181903, PMID 17668387, PMID 15234968, PMID 10727444
- 2-oxoglutaric_space_acid_simple_molecule: level 1 if (sa11881 = 1 or sa11940 = 1 or sa11927 = 1 or sa12001 = 1) and sa11973 = 1 and sa11887 = 1 or sa11855 = 1 and sa11856 = 1 and sa11975 = 1 and sa11962 = 1 or sa11973 = 1 and sa11887 = 1 and sa12216 = 1 or sa11972 = 1 and sa11948 = 1 and csa1902 = 1 or (csa1896 = 1 or sa11967 = 1 or sa11864 = 1) and sa11972 = 1 and sa11975 = 1 or sa11973 = 1 and sa11976 = 1 and sa11987 = 1; otherwise 0
   inputs: (S)-2-hydroxyglutaric_space_acid_simple_molecule (activates), FAD_simple_molecule (activates), D2HGDH (activates), Zn2+_ion (activates), Co2+_ion (activates), Mn2+_ion (activates), L-glutamate(2-)_simple_molecule (activates), H2O_simple_molecule (activates), NAD(+)_simple_molecule (activates), GLUD1 (activates), L2HGDH (activates), isocitric_space_acid_simple_molecule (activates), NADP(+)_simple_molecule (activates), isocitrate_space_dehydrogenase_complex (activates), isocitrate_space_dehydrogenase_space_3_complex (activates), ADP_simple_molecule (activates), Ca2+_ion (activates), succinic_space_semialdehyde_simple_molecule (activates), ADHFE1 (activates)
   PMID 7564244, PMID 15070399, PMID 16435184, PMID 16005139, PMID 15385440, PMID 15548604
- (5-hydroxyindol-3-yl)acetic_space_acid_simple_molecule: level 1 if sa11883 = 1 and sa11944 = 1; otherwise 0
   inputs: (5-hydroxyindol-3-yl)acetaldehyde_simple_molecule (activates), ALDH2 (activates)
   PMID 17010132, PMID 8778744
- (S)-malate(2-)_simple_molecule: level 1 if sa11889 = 1 and sa11856 = 1 and csa1919 = 1 or sa11939 = 1 and sa11966 = 1 and sa11896 = 1 and csa1897 = 1; otherwise 0
   inputs: fumaric_space_acid_simple_molecule (activates), H2O_simple_molecule (activates), fumarate_space_hydratase_complex (activates), oxaloacetate(2-)_simple_molecule (activates), H+_ion_mitochondrial_space_matrix (sa11966) (activates), NADH_simple_molecule (activates), malate_space_dehydrogenase_space_2_complex (activates)
   PMID 8200987, PMID 16740313
- acetyl-CoA_simple_molecule: level 1 if sa11945 = 1 and sa11907 = 1 and sa11975 = 1 and csa1895 = 1 or sa11980 = 1 and sa11901 = 1; otherwise 0
   inputs: pyruvate_simple_molecule_mitochondrial_space_matrix (activates), coenzyme_space_A_simple_molecule (activates), NAD(+)_simple_molecule (activates), pyruvate_space_dehydrogenase_space_complex_complex_mitochondrial_space_matrix (csa1895) (activates), acetate_simple_molecule (activates), ACSS1 (activates)
   PMID 11752427, PMID 15946682, PMID 10679936, PMID 15138885, PMID 2188967, PMID 16049940
- oxaloacetate(2-)_simple_molecule: level 1 if sa11945 = 1 and sa11930 = 1 and sa11946 = 1 and sa11979 = 1 or sa11854 = 1 and sa11975 = 1 and csa1897 = 1; otherwise 0
   inputs: pyruvate_simple_molecule_mitochondrial_space_matrix (activates), ATP_simple_molecule (activates), CO2_simple_molecule (activates), PC (activates), (S)-malate(2-)_simple_molecule (activates), NAD(+)_simple_molecule (activates), malate_space_dehydrogenase_space_2_complex (activates)
   PMID 16740313
- ammonium_simple_molecule: level 1 if sa11855 = 1 and sa11856 = 1 and sa11975 = 1 and sa11962 = 1; otherwise 0
   inputs: L-glutamate(2-)_simple_molecule (activates), H2O_simple_molecule (activates), NAD(+)_simple_molecule (activates), GLUD1 (activates)
- GMP_simple_molecule: level 1 if sa12297 = 1 and sa11856 = 1 and sa12293 = 1; otherwise 0
   inputs: GP4G_simple_molecule (activates), H2O_simple_molecule (activates), NUDT2 (activates)
- isocitric_space_acid_simple_molecule: level 1 if sa11922 = 1 and sa11955 = 1; otherwise 0
   inputs: citrate(3-)_simple_molecule (activates), ACO2 (activates)
   PMID 1946331, PMID 1052766

This is source.raw (SBML model, repository sybila/biodivine-boolean-models).



Created by CaSQ 1.0.4